Copper
Tigriopus japonicus, Comparative Toxicogenomics Database, MeSH D003300

Copper results in increased expression of mRNA:
- HSPB6, HSPD1, HSPH1 (PMID 25058597)
- SOD1, SOD2 (PMID 21550634)
- GSR (PMID 17079028)
- HSP70 (PMID 18722552)

Copper results in increased activity of protein:
- GSR (PMID 25058597)

Effects on cell and tissue processes:
- Copper results in increased glutathione biosynthetic process (PMID 25058597)
- Copper results in increased glutathione peroxidase activity (PMID 25058597)
- Copper results in increased glutathione transferase activity (PMID 25058597)
- Copper results in increased reactive oxygen species metabolic process (PMID 25058597)
- Copper results in increased superoxide dismutase activity (PMID 25058597)
